Glycolate biosynthesis in Xylella fastidiosa (strain 9a5c)

Class: Organic acid metabolism

Sub-pathway: glycolate from 2-phosphoglycolate
Step 1 of 1: Phosphoglycolate phosphatase, gene gph (XF_2470), UniProt Q9PAM6, EC 3.1.3.18
  2-phosphoglycolate + H2O = glycolate + phosphate [RHEA:14369]
  Cofactors: Mg(2+)
  Function: Specifically catalyzes the dephosphorylation of 2-phosphoglycolate. Is involved in the dissimilation of the intracellular 2-phosphoglycolate formed during the DNA repair of 3'-phosphoglycolate ends, a major class of DNA lesions induced by oxidative stress.
  Evidence for the pathway: by sequence model
